1-Haloalkane (cpd11964) in ModelSEED biochemistry

formula CH2R2, charge 0, mass 16.0; SMILES *C*

Synonyms: 1-haloalkanes

KEGG C01872; ChEBI 18060

Consumed in:
- H2O + 1-Haloalkane <=> H+ + 1-Alcohol + Halide (rxn06155, EC 3.8.1.5)
- H2O + 1-Haloalkane <=> 1-Alcohol + HX (rxn14204)
- H2O + 1-Haloalkane <=> H+ + 1-Alcohol + Sulfur-Acceptors (rxn49254)